Curated chemical-gene interactions, Comparative Toxicogenomics Database
Organism: Gallus gallus

The compound results in decreased activity of protein:
- ACHE, PNPLA6 (PMID 10509429)

Interactions in context:
- asoxime chloride inhibits the reaction [the compound results in decreased activity of ACHE protein] (PMID 10681099)
- pralidoxime inhibits the reaction [the compound results in decreased activity of ACHE protein] (PMID 10681099)
- Trimedoxime inhibits the reaction [the compound results in decreased activity of ACHE protein] (PMID 10681099)

Compound: Trichlorfon (MeSH D014236)
